# MAPK3

Organism: Mesocricetus auratus
Source: Phospho.ELM

Substrates and sites (1):
- P08955: T456 LADKVYFLPITPHYVTQVIRN; PMID 11872754, 10659854
